Organism: Mus musculus

Receptors in cell-cell communication lists:
- Itga4+Itgb1: listed by Baccin 2020; ecm ligand; curators' verdict: correct; PMID 16988024

Ligand: Thbs1|Thbs2